# AT1G61850, galactolipase/ phospholipase (Arabidopsis thaliana)

Lipid-related gene in the LIPID MAPS Proteome Database (LMP010855). Gene ID 842482. UniProt F4HX15, F4HX14.

Synonyms: F8K4.6; F8K4_6
Summary: Encodes a non-specific lipase that hydrolyzes phospholipids as well as galactolipids, at both sn-1 and sn-2 positions. Involved in basal jasmonic acid biosynthesis by releasing the precursor fatty acid from membrane lipids. Mutant plants were impacted in resistance to fungus B. cinerea.
Similarity: Contains patatin domain.
GO function: galactolipase activity (IDA); phospholipase activity (IDA)
GO process: jasmonic acid biosynthetic process (IMP); lipid metabolic process (IEA); response to fungus (IMP)
Domains: Acyl transferase/acyl hydrolase/lysophospholipase; Armadillo; Armadillo-like helical; Armadillo-type fold; Patatin/Phospholipase A2-related